A KEGG ortholog group

Pathways
  Nonribosomal peptide structures (map01054)

Functional classification
  KEGG Orthology (KO) > Brite Hierarchies > Protein families: metabolism > Polyketide biosynthesis proteins
  Polyketide biosynthesis proteins > Nonribosomal peptide synthetase (NRPS) > Linear NRPS > Viomycin synthetase

This ortholog is nonribosomal peptide synthetase protein VioF.
KEGG ortholog K16098
Symbol: vioF

References
  Thomas MG et al. Deciphering tuberactinomycin biosynthesis: isolation, sequencing, and annotation of the viomycin biosynthetic gene cluster. Antimicrob Agents Chemother 47:2823-30 (2003) doi:10.1128/AAC.47.9.2823-2830.2003
